DEAF1
Type: protein
Organism: Homo sapiens
Identifier: O75398
Protein name: Deformed epidermal autoregulatory factor 1 homolog

Targets:
- DEAF1 increases the expression of EN1 by transcriptional regulation. PMID 31145909
- DEAF1 increases the expression of RAC3 by transcriptional regulation. PMID 18826651
- DEAF1 represses the expression of HTR1A by transcriptional regulation. PMID 14507979, PMID 29636529